Armh4 mouse PMID:31655130
GO-CAM causal activity model. Organism: Mus musculus.
Gene products: Armh4

Activities:
1. activity of Armh4 [PMID 31655130]
   is causally upstream of or within response to lithium ion [PMID 31655130]